ZNF273: pathway-derived functional interactions
Reactome functional interaction network. Organism: Homo sapiens.

ZNF273 is acted on by [expression control] NFYA, NFYB.